One subsystem of Human-GEM, a genome-scale metabolic model of Homo sapiens: 8 reactions and 6 genes.

1. acyl-CoA oxidase ((13Z)-eicosenoyl-CoA), EC 1.3.3.6
   (13Z)-eicosenoyl-CoA + FAD => FADH2 + trans,cis-2,13-eicosadienoyl-CoA  (peroxisome)
   Genes: ACOX3 or ACOX1

2. enoyl-CoA hydratase (trans,cis-2,13-eicosadienoyl-CoA), EC 4.2.1.17
   H2O + trans,cis-2,13-eicosadienoyl-CoA => 3(S)-hydroxy-13-cis-eicosenoyl-CoA  (peroxisome)
   Genes: HSD17B4 or EHHADH

3. 3-hydroxyacyl-CoA dehydrogenase (3(S)-hydroxy-13-cis-eicosenoyl-CoA), EC 1.1.1.35, 1.1.1.211
   3(S)-hydroxy-13-cis-eicosenoyl-CoA + NAD+ => 3-oxo-13-cis-eicosenoyl-CoA + H+ + NADH  (peroxisome)
   Genes: HSD17B4 or EHHADH

4. acetyl-CoA C-acyltransferase (3-oxo-13-cis-eicosenoyl-CoA), EC 2.3.1.16
   3-oxo-13-cis-eicosenoyl-CoA + CoA => acetyl-CoA + cis-vaccenoyl-CoA  (peroxisome)
   Genes: ACAA1 or SCP2

5. acyl-CoA oxidase (cis-vaccenoyl-CoA), EC 1.3.3.6
   cis-vaccenoyl-CoA + FAD => FADH2 + trans,cis-octadeca-2,11-dienoyl-CoA  (peroxisome)
   Genes: ACOX3 or ACOX1

6. enoyl-CoA hydratase (trans,cis-octadeca-2,11-dienoyl-CoA), EC 4.2.1.17
   H2O + trans,cis-octadeca-2,11-dienoyl-CoA => (S)-3-hydroxy-11-cis-octadecenoyl-CoA  (peroxisome)
   Genes: HSD17B4 or EHHADH

7. 3-hydroxyacyl-CoA dehydrogenase ((S)-3-hydroxy-11-cis-octadecenoyl-CoA), EC 1.1.1.35, 1.1.1.211
   (S)-3-hydroxy-11-cis-octadecenoyl-CoA + NAD+ => 3-oxo-11-cis-octadecenoyl-CoA + H+ + NADH  (peroxisome)
   Genes: HSD17B4 or EHHADH

8. acetyl-CoA C-acyltransferase (3-oxo-11-cis-octadecenoyl-CoA), EC 2.3.1.16
   3-oxo-11-cis-octadecenoyl-CoA + CoA => acetyl-CoA + palmitoleoyl-CoA  (peroxisome)
   Genes: ACAA1 or SCP2

Subsystem: Beta oxidation of unsaturated fatty acids (n-7) (peroxisomal)